Pathway figure: Decoding the Role of Astrocytes in the Entorhinal Cortex in Alzheimer’s Disease Using High-Dimensional Single-Nucleus RNA Sequencing Data and Next-Generation Knowledge Discovery Methodologies: Focus on Drugs and Natural Product Remedies for Dementia
Paper: Decoding the Role of Astrocytes in the Entorhinal Cortex in Alzheimer’s Disease Using High-Dimensional Single-Nucleus RNA Sequencing Data and Next-Generation Knowledge Discovery Methodologies: Focus on Drugs and Natural Product Remedies for Dementia. Peter Natesan Pushparaj, et al. Front Pharmacol. 2021;12:720170. PMC8918735, F5
Text mining of the figure suggests these Mus musculus genes: fc, App, pr

Caption: iPathwayGuide analysis shows the differentially regulated genes in the KEGG Alzheimer’s disease pathway in astrocytes from the AD group (AD00206) compared to astrocytes from the healthy control group (AD00201).
